Reaction: UDP-N-acetyl-alpha-D-galactosamine + 2 NAD(P) + H2O = UDP-2-acetamido-2-deoxy-alpha-D-galacturonate + 2 NAD(P)H
Not balanced or not checked.
Compounds:
- UDP-N-acetyl-alpha-D-galactosamine (MNXM1100890; chebi:67138), C17H25N3O17P2, charge -2, SMILES CC(=O)N[C@H]1[C@@H](OP(=O)([O-])OP(=O)([O-])OC[C@H]2O[C@@H](N3C=CC(=O)NC3=O)[C@H](O)[C@@H]2O)O[C@H](CO)[C@H](O)[C@@H]1O
- NAD(P) (MNXM137; metacycM:NAD-P-OR-NOP), C21H25N7O14P2*, charge -1, SMILES [*]O[C@@H]1[C@H](O)[C@@H](COP(=O)([O-])OP(=O)([O-])OC[C@H]2O[C@@H]([N+]3=CC=CC(C(N)=O)=C3)[C@H](O)[C@@H]2O)O[C@H]1N1C=NC2=C(N)N=CN=C21
- H2O (WATER; mnx:WATER), H2O, charge 0, SMILES [H]O[H]
- UDP-2-acetamido-2-deoxy-alpha-D-galacturonate (MNXM114385; chebi:231899), C17H22N3O18P2, charge -3, SMILES CC(=O)N[C@H]1[C@@H](OP(=O)([O-])OP(=O)([O-])OC[C@H]2O[C@@H](N3C=CC(=O)NC3=O)[C@H](O)[C@@H]2O)O[C@H](C(=O)[O-])[C@H](O)[C@@H]1O
- NAD(P)H (MNXM162231; metacycM:NADH-P-OR-NOP), C21H26N7O14P2*, charge -2, SMILES [*]O[C@@H]1[C@H](O)[C@@H](COP(=O)([O-])OP(=O)([O-])OC[C@H]2O[C@@H](N3C=CCC(C(N)=O)=C3)[C@H](O)[C@@H]2O)O[C@H]1N1C=NC2=C1N=CN=C2N

The same reaction in each source database:
- MetaCyc: UDP-N-acetyl-alpha-D-galactosamine + 2 NAD(P)+ + H2O => UDP-N-acetyl-alpha-D-galactosaminouronate + 2 NAD(P)H + 3 H+
- ModelSEED: H2O + 2 NAD-P-OR-NOP + UDP-GalNAc = 3 H+ + UDP-N-acetyl-D-galactosaminuronic acid + 2 NADH-P-OR-NOP

Names: UDP-N-acetylglucosamine 6-dehydrogenase
EC numbers: 1.1.1.136 (UDP-N-acetylglucosamine 6-dehydrogenase)
Source identifiers: MetaCyc RXN-14756, ModelSEED rxn43235
MetaNetX MNXR118899
